Left side:
- a 1-O-(1Z-alkenyl)-sn-glycero-3-phosphoethanolamine [1-(Z)-alk-1-enyl-sn-glycero-3-phosphoethanolamine zwitterion]: CHEBI:77288; formula C7H15NO6PR, charge 0; SMILES */C=C\OC[C@@H](O)COP(=O)([O-])OCC[NH3+]
- octanoyl-CoA [octanoyl-CoA(4−)]: CHEBI:57386; formula C29H46N7O17P3S, charge -4; SMILES CCCCCCCC(=O)SCCNC(=O)CCNC(=O)[C@H](O)C(C)(C)COP(=O)([O-])OP(=O)([O-])OC[C@H]1O[C@@H](n2cnc3c(N)ncnc32)[C@H](O)[C@@H]1OP(=O)([O-])[O-]
Right side:
- 1-O-(1Z)-alkenyl-2-octanoyl-sn-glycero-3-phosphoethanolamine [1-(Z)-alk-1-enyl-2-octanoyl-sn-glycero-3-phosphoethanolamine zwitterion]: CHEBI:77301; formula C15H29NO7PR, charge 0; SMILES */C=C\OC[C@H](COP(=O)([O-])OCC[NH3+])OC(=O)CCCCCCC
- CoA [coenzyme A(4−)]: CHEBI:57287; formula C21H32N7O16P3S, charge -4; SMILES CC(C)(COP(=O)([O-])OP(=O)([O-])OC[C@H]1O[C@@H](n2cnc3c(N)ncnc32)[C@H](O)[C@@H]1OP(=O)([O-])[O-])[C@@H](O)C(=O)NCCC(=O)NCCS
Reaction SMILES (left to right): */C=C\OC[C@@H](O)COP(=O)([O-])OCC[NH3+].CCCCCCCC(=O)SCCNC(=O)CCNC(=O)[C@H](O)C(C)(C)COP(=O)([O-])OP(=O)([O-])OC[C@H]1O[C@@H](N2C=NC3=C2N=CN=C3N)[C@H](O)[C@@H]1OP(=O)([O-])[O-]>>*/C=C\OC[C@H](COP(=O)([O-])OCC[NH3+])OC(=O)CCCCCCC.CC(C)(COP(=O)([O-])OP(=O)([O-])OC[C@H]1O[C@@H](N2C=NC3=C2N=CN=C3N)[C@H](O)[C@@H]1OP(=O)([O-])[O-])[C@@H](O)C(=O)NCCC(=O)NCCS
Status: approved, chemically balanced.

Enzymes curated in Swiss-Prot (2 proteins, 2 organisms):
- Homo sapiens (Human): LPCAT4, Lysophospholipid acyltransferase LPCAT4 (Q643R3; physiological direction left-to-right; experimental; PMID:18458083)
- Mus musculus (Mouse): Lpcat4, Lysophospholipid acyltransferase LPCAT4 (Q6NVG1; physiological direction left-to-right; by similarity)

Literature: PMID:18458083

These participants make up RHEA:37763: a 1-O-(1Z-alkenyl)-sn-glycero-3-phosphoethanolamine + octanoyl-CoA = 1-O-(1Z)-alkenyl-2-octanoyl-sn-glycero-3-phosphoethanolamine + CoA
Gene Ontology function: GO:0047166 1-alkenylglycerophosphoethanolamine O-acyltransferase activity
Specific form of: a 1-O-(1Z-alkenyl)-sn-glycero-3-phosphoethanolamine + an acyl-CoA = a 1-O-(1Z-alkenyl)-2-acyl-sn-glycero-3-phosphoethanolamine + CoA (RHEA:16245)
